MNXR143034: MOPS exchange

Reaction: MOPS (MNXM734848) [side 1] = MOPS (MNXM734848) [side 2]
Mass and charge balanced. Transport between compartments.
Compounds:
- MOPS (MNXM734848; biggM:mops)

The same reaction in each source database:
- BiGG EX_mops_e (MOPS exchange): MOPS C7H14NO4S [model boundary] = MOPS C7H14NO4S [extracellular]
